5'-Acylphosphoadenosine
KEGG compound C03361

Properties:
* Formula: C11H13N5O8PR

Reactions:
* 5'-Acylphosphoadenosine + H2O <=> AMP + Carboxylate (R00542, EC 3.6.1.20)

Cross-references:
* PubChem: 6199
